Possible Homo sapiens genes, matched automatically to the figure's text: MT-CO2, MT-CO1, LTC4S, LTA4H, LTB, DIP, PGF
Possible Mus musculus genes, matched automatically to the figure's text: mt-Co2, mt-Co1, Ltc4s, Lta4h, Ltb, Pgf

Caption: Schematic for arachidonic acid (AA) pathway: phospholipids from the plasma membrane are mobilized and converted to AA by phospholipase A2 (PLA2) enzyme activity. Cyclooxygenase 1 (constitutive) and cyclooxygenase 2 (inducible) enzymes catalyze the synthesis of prostaglandin H2 (PGH2) from AA through an unstable intermediate PGG2 (; ). PGH2 is converted by microsomal prostaglandin E synthase (mPGES) to PGE2, which is released in the microenvironment. Besides PGE2, other prostanoids formed from PGH2 include PGI2, TXA2, PGD2, and PGF2α (). In human cells, generally, four types of LOs, namely, 5-, 12-, and 15-LO-1 and -2 have been identified. 5LO in conjunction with its activating protein, FLAP, catalyze the dioxygenation of AA into give 5-hydroperoxy eicosapentaenoic acid (5-HpETE). 5LO, with FLAP, then catalyze a second step, the dehydration of 5-HpETE to the intermediate LTA4, that leads to the formation of the leukotrienes and lipoxins (). Hydrolysis of LTA4 is catalyzed by LTA4 hydrolase (LTA4H) to produce LTB4. LTA4 is also metabolized by the enzyme LTC4 synthase to produce LTC4, which is acted upon by γ-glutamyl-transpeptidases to yield LTD4. LTD4 is acted upon by a dipeptidase (DiP) to produce LTE4. The combination of LO, -5, -12, or -15 on the same arachidonic acid molecule produces lipoxins.
Paper: Arachidonic Acid Derived Lipid Mediators Influence Kaposi’s Sarcoma-Associated Herpesvirus Infection and Pathogenesis. Jayashree A. Chandrasekharan, et al. Front Microbiol. 2019;10:358. PMC6422901, F2
Pathway figure: Schematic for arachidonic acid (AA) pathway: phospholipids from the plasma membrane are mobilized and converted to AA by phospholipase A2 (PLA2) enzyme activity
